Text mining of the figure suggests these Homo sapiens genes: CA1, SOS2, CAT, SOS1

Paper: PMC8621451
Pathway figure: Positive Salt Tolerance Modulation via Vermicompost Regulation of SOS1 Gene Expression and Antioxidant Homeostasis in Vicia faba Plant
